SMARCA5: pathway-derived functional interactions
Reactome functional interaction network. Organism: Homo sapiens.

SMARCA5 acts on [catalysis, same complex, shared input] H4C1, TCF7L1, TCF7L2.
SMARCA5 acts on [catalysis] AXIN1, CCND1, EN1, EN2, H2AX, H3-3A, H3-4, H3C1, H3C15, MMP7, MYC, MYCL, MYCN, PPARD, TBXT.
SMARCA5 is acted on by [activation] GSK3B.
SMARCA5 is acted on by [expression control] GATA2.
SMARCA5 is functionally linked, without direction, to [same complex, shared input] ARID4B, BAZ1B, BCL9, CENPA, CENPC, CENPH, CENPI, CENPK, CENPL, CENPM, CENPN, CENPO, CENPP, CENPQ, CENPS, CENPT, CENPU, CENPW, CENPX, CREBBP, CTNNB1, DDX21, DEK, DNMT1, DNMT3B, EP300, ERCC6, HDAC1, HDAC2, ITGB3BP, KAT2A, KAT2B, KNL1, LEF1, MYBBP1A, MYO1C, POLR1A, POLR1B, POLR1C, POLR1D, POLR1E, POLR1F, POLR1G, POLR1H, POLR2E, POLR2F, POLR2H, POLR2K, POLR2L, PYGO1, PYGO2, SAP130, SAP18, SAP30, SAP30BP, SAP30L, SF3B1, SIN3A, SMAD1, SMAD4, SUDS3, TAF1A, TAF1B, TAF1C, TAF1D, TBP.
SMARCA5 is functionally linked, without direction, to [same complex] BAZ2A, RSF1.
SMARCA5 is functionally linked, without direction, to [shared input] ACTB, HJURP, MIS18A, MIS18BP1, NPM1, OIP5, RBBP4, RBBP7, RUVBL1, TTF1.